Kinetic measurements of one enzymatic reaction
Pinus taeda: abietadienol hydroxylase (EC 1.14.14.145), CYP720B1 (Q50EK6). Source: Loblolly pine abietadienol/abietadienal oxidase PtAO (CYP720B1) is a multifunctional, multisubstrate cytochrome P450 monooxygenase (PMID 15911762).
  - forward direction; tissue sapling; rate law Michaelis-Menten; recombinant; pH 7.6, 30 °C; concentration(Abietadienal) 1.8e-07 to 3.6e-05 M, concentration(unknown compound) 0.1 mg/ml, concentration(NADPH) 0.0001 M, Vmax 3.017e-09 ± 2.833e-10 mol s^-1 g^-1, Km(Abietadienal) 5e-07 ± 2e-07 M

Reaction: H+ + NADPH + O2 + Abietadienal <-> 2 H2O + NADP+ + Abietate (SABIO-RK)
MetaCyc Reaction: RXN-8510